Reactions and enzymes of one metabolic pathway
- D-apiose dehydrogenase (EC 1.1.1.420): D-apiofuranose + NAD+ = D-apionolactone + NADH + H+
   note: natural substrates
   ids: MetaCyc RXN-20931; BRENDA BR52962
- D-apionolactonase (EC 3.1.1.115): D-apionolactone + H2O = D-apionate
   note: natural substrates
   ids: MetaCyc RXN-20932; BRENDA BR53192
Gene names in square brackets are Swiss-Prot proteins with that EC number.

Pathway: D-apiose degradation II (to D-apionate) (MetaCyc pathway; reactions matched in BKMS-react)